Thermodynamics of the reactions of chymosin (EC 3.4.23.4), NIST TECRDB

cleavage of a single bond in casein
  Cheeseman G.C.; Rawitscher M.; Sturtevant J.M.; Biochim. Biophys. Acta; 69 169 (1963). Method: calorimetry. Buffer: Tris and phosphate.
  - ΔH -7.5 kJ/mol, T 298.15 K, pH 6.6
  - ΔH -9.6 kJ/mol, T 298.15 K, pH 6.6
  - ΔH -13.4 kJ/mol, T 298.15 K, pH 6.6